A KEGG ortholog group

## Reactions catalysed
- Malonyl-CoA + Pyruvate <=> Acetyl-CoA + Oxaloacetate (R00353)
- (S)-Methylmalonyl-CoA + Pyruvate <=> Propanoyl-CoA + Oxaloacetate (R00930)

## Pathways
- Propanoate metabolism (map00640)
- Metabolic pathways (map01100)

## Functional classification
- Enzymes > 2. Transferases > 2.1  Transferring one-carbon groups > 2.1.3  Carboxy- and carbamoyltransferases > 2.1.3.1  methylmalonyl-CoA carboxytransferase

The ortholog described above: methylmalonyl-CoA carboxyltransferase 5S subunit
KEGG ortholog K03416
EC: 2.1.3.1

## Cross-references
- GO: 0047154

## References
- Thornton CG et al. Primary structure of the 5 S subunit of transcarboxylase as deduced from the genomic DNA sequence. FEBS Lett 330:191-6 (1993) PMID:8365490
